Curated chemical-gene interactions, Comparative Toxicogenomics Database
Organism: Caenorhabditis elegans

The compound results in increased expression of mRNA:
- skn-1 (PMID 31047916)

Interactions in context:
- SKN-1 protein affects the susceptibility to the compound (PMID 31047916)

Effects on cell and tissue processes:
- the compound inhibits the reaction [methylmercuric chloride results in decreased larval locomotory behavior], in Head (PMID 31047916)
- the compound inhibits the reaction [methylmercuric chloride results in decreased larval locomotory behavior], in Body Regions (PMID 31047916)
- SKN-1 protein affects the reaction [the compound inhibits the reaction [methylmercuric chloride results in decreased larval locomotory behavior]], in Head (PMID 31047916)
- SKN-1 protein affects the reaction [the compound inhibits the reaction [methylmercuric chloride results in decreased larval locomotory behavior]], in Body Regions (PMID 31047916)
- the compound inhibits the reaction [methylmercuric chloride results in increased lipid catabolic process] (PMID 31047916)
- the compound results in decreased lipid catabolic process (PMID 31047916)
- SKN-1 protein affects the reaction [the compound inhibits the reaction [methylmercuric chloride results in increased lipid catabolic process]] (PMID 31047916)
- SKN-1 protein affects the reaction [the compound results in decreased lipid catabolic process] (PMID 31047916)
- the compound inhibits the reaction [methylmercuric chloride results in decreased locomotion involved in locomotory behavior], in Body Regions (PMID 31047916)
- the compound inhibits the reaction [methylmercuric chloride results in decreased locomotion involved in locomotory behavior], in Head (PMID 31047916)
- SKN-1 protein affects the reaction [the compound inhibits the reaction [methylmercuric chloride results in decreased locomotion involved in locomotory behavior]], in Body Regions (PMID 31047916)
- SKN-1 protein affects the reaction [the compound inhibits the reaction [methylmercuric chloride results in decreased locomotion involved in locomotory behavior]], in Head (PMID 31047916)
- the compound inhibits the reaction [bisphenol A affects multicellular organismal locomotion], in Body Regions (PMID 36758510)
- the compound results in decreased reactive oxygen species biosynthetic process (PMID 31047916)
- SKN-1 protein affects the reaction [the compound results in decreased reactive oxygen species biosynthetic process] (PMID 31047916)
- the compound affects the reaction [[bisphenol A affects reactive oxygen species metabolic process] which affects the abundance of Reactive Oxygen Species] (PMID 36758510)
- the compound results in decreased response to toxic substance (PMID 31047916)
- [the compound results in decreased response to toxic substance] which results in decreased susceptibility to methylmercuric chloride (PMID 31047916)

Compound: epigallocatechin gallate (MeSH C045651)
